Highly Variable Genes

Organism: Plasmodium falciparum 3D7
Source: Malaria Parasite Metabolic Pathways (MPMP)

Category: Genetic Information Processing > Replication

Roles in the map and the genes that fill them:
- PF3D7_1035200: S-antigen
- PF3D7_0202000
- PF3D7_1401000: GBPH protein
- PF3D7_0201900: erythrocyte membrane protein 3
- PF3D7_0935400: gametocyte development protein 1
- PF3D7_0937200: lysophospholipase, putative
- PF3D7_0425200: Plasmodium exported protein (hyp15), unknown function
- PF3D7_0930300: merozoite surface protein 1
- PF3D7_0302200: cytoadherence linked asexual protein 3.2
- PF3D7_1035400: merozoite surface protein 3
- PF3D7_1253400: acyl-CoA synthetase
- PF3D7_0302500
- PF3D7_1335300: reticulocyte binding protein 2 homologue b, ALKBH5
- PF3D7_1224000: GTP cyclohydrolase I
- PF3D7_1335900: sporozoite surface protein 2 thrombospondin-related anonymous protein
- PF3D7_0206800: merozoite surface protein 2
- PF3D7_1036400: liver stage antigen 1
- PF3D7_1133400: apical membrane antigen 1
- PF3D7_1371600
- PF3D7_0729200: 1-cys peroxiredoxin
- PF3D7_1035500: merozoite surface protein 6
- PF3D7_1004800
- PF3D7_1038400: gametocyte-specific protein
- PF3D7_0304600: circumsporozoite (CS) protein
- PF3D7_0814900: superoxide dismutase [Fe]
- PF3D7_0731500
- PF3D7_1115300: falcipain 2' cysteine proteinase falcipain 2b
- PF3D7_0301000: acyl-CoA synthetase
- PF3D7_0918100
- PF3D7_0307400
- PF3D7_1335100: merozoite surface protein 7
- PF3D7_0527100: ubiquitin-conjugating enzyme E2 13
- PF3D7_0717300: transcription initiation factor IIE subunit alpha, putative
- PF3D7_1367000: suppressor of kinetochore protein 1, putative
- PF3D7_0207000: merozoite surface protein 4
- PF3D7_0319600
- PF3D7_0220800
- PF3D7_0710900: 50S ribosomal protein L1, mitochondrial, putative
- PF3D7_0528700: peptidyl-prolyl cis-trans isomerase
- PF3D7_0519300: protoheme ix farnesyltransferase COX10
- PF3D7_0305700: ubiquitin-conjugating enzyme mms2, putative
- PF3D7_0708300: EKC/KEOPS complex subunit BUD32
- PF3D7_0215100: RING zinc finger protein, putative
- PF3D7_1149200: ring-infected erythrocyte surface antigen
- PF3D7_0717400: queuine tRNA-ribosyltransferase, putative
- PF3D7_1241600: S-adenosylmethionine mitochondrial carrier protein, SAMC
- PF3D7_0501400: interspersed repeat antigen
- PF3D7_0919500: major facilitator superfamily domain-containing protein, MFS3
- PF3D7_0921000
- PF3D7_1115700: cysteine proteinase falcipain 2a falcipain 2
- PF3D7_0516900: 60S ribosomal protein L2
- PF3D7_0528500
- PF3D7_1239600
- PF3D7_1002100
- PF3D7_0709000: chloroquine resistance transporter
- PF3D7_0934500: V-type proton ATPase subunit E, putative
- PF3D7_1121600: parasitophorous vacuole membrane antigen QF 116 exported protein 1 circumsporozoite-related antigen
- PF3D7_1144900: ras-related protein Rab-6
- PF3D7_0207600: serine repeat antigen 5
- PF3D7_1124600: ethanolamine kinase
- PF3D7_0711500
- PF3D7_1023200: orotidine 5'-phosphate decarboxylase
- PF3D7_0207900: serine repeat antigen 2
- PF3D7_0424300
- PF3D7_0612900: nucleolar GTP-binding protein 1, putative
- PF3D7_0809200: asparagine-rich antigen Pfa55-14
